Text mining of the figure suggests these Homo sapiens genes: RIPK3, MTOR, ULK1, MLKL, NLRP3, AMBRA1, TNF, SNAR-E, GSDMD

Caption: Modulation of autophagy in different cell death pathways. Ferroptosis (salmon-colored) is inhibited by the elimination of iron and oxidative stress via autophagy. Necroptosis (light pink) can be suppressed by the interaction of BECLIN-1 with RIPK1, inhibition of MLKL by BECLIN-1, and dysregulation of SNARE proteins by TNF; additionally, RIPK3 can directly associate with AMPK, inducing necrosome formation and reducing autophagy. Apoptosis (orange) can be inhibited through direct interaction between AMBRA1 and BECLIN-1. Bif-1 also interacts with BECLIN-1 and LC3-II, promoting autophagosome formation and preventing apoptosis. Another way to regulate apoptosis involves the activation and dissociation of the BECLIN-1/BCL-2 complex. Pyroptosis (gray) can be inhibited through multiple mechanisms, including inhibition of NOD2 by ULK-1, inhibition of NLRP3 by BECLIN-1 and LC3-I, inhibition of GSDM by LC3-I, and elimination of DAMPs and PAMPs. On the other hand, increased release of IL-β and IL-18 upon ATG16L1 knockout promotes pyroptosis
Paper: The Role of Autophagy in HIV Infection and Immunological Recovery of ART-Treated PLWH. Mayara Sabino Leite de Oliveira Duarte, et al. Viruses. 2025 Jul;17(7). PMC12300990, F4
Pathway figure: Autophagy in different cell death pathways
